Text mining of the figure suggests these Homo sapiens genes: ABO, GAL, NAGK, GALT, GALE, GLC1P

Caption: Role of GalGlyNAcPVv in V. vulnificus. (A) Gene cluster containing the vv_1091 gene in the genomic sequence of V. vulnificus CMCP6. The loci involved in LNB metabolism are indicated by bold type. (B) Predicted metabolic pathway for LNB in V. vulnificus. Proteins encoded by the genes in the gene cluster shown in panel A are indicated by bold type. One-step and multistep reactions in the metabolism are indicated by solid and dotted arrows, respectively. The question mark indicates a step not predicted by the annotations.
Paper: Identification of Lacto-N-Biose I Phosphorylase from Vibrio vulnificus CMCP6 . Masahiro Nakajima, et al. Appl Environ Microbiol. 2008 Oct;74(20):6333-6337. PMC2570299, F3
Pathway figure: Role of GalGlyNAcPVv in V
